# Wnt1 (WNT family member 1)

Organism: Mus musculus
Source: TRRUST v2
Content: regulatory links found by sentence-based text mining and checked by hand

Activated targets (2):
- Ccnd3 (cyclin D3): PMID 14557550
- Ccnd1 (cyclin D1): PMID 14557550

Repressed targets (2):
- Coro1a (coronin, actin binding protein 1A): PMID 14557550
- Cdkn1b (cyclin dependent kinase inhibitor 1B): PMID 14557550
